Caption: Proposed research roadmap of the PTM-mediated regulatory framework in fruit development and ripening. (A) Schematic illustration of PTM-involved regulatory mechanisms in fruit growth, ripening, and senescence. It compares nonclimacteric (strawberry, receptacle-derived) and climacteric (tomato, ovary-derived) fruits, depicting three key developmental stages: growth (cell division and expansion), ripening (metabolism of quality-related compounds), and senescence (nutrient remobilization and cellular breakdown). Arrows indicate key hormonal signals and associated PTM types at different stages—among which, Phospho, UBQ, and ROX have been reported to drive stage transitions, while novel PTMs remain underexplored. The right panel outlines future research directions focusing on PTM-regulated proteins, pathways, and networks, emphasizing the integration of exogenous and endogenous signals, stress responses, and precision improvement for balancing tolerance and quality. The parts marked in green are already reported studies. (B) Dual-pathway PTM regulation of metabolism and transport in fruit cells. Environmental cues (light, temperature, water, nutrients) and biotic factors (microorganisms, insects) are perceived by membrane receptors (potentially regulated by PTMs themselves), triggering endogenous signals (hormones, sugars, peptides, ROS, Ca2+). Core regulatory mechanisms include the following: (1) Indirect pathway (nuclear events): endogenous signals induce PTMs (e.g. phosphorylation, ubiquitination) of transcription factors (TFs) in the nucleus. Novel PTMs in this process warrant particular attention, as they may reveal new regulatory mechanisms. Modified TFs subsequently regulate the expression of genes encoding metabolic enzymes, hydrolases, and transporters. (2) Direct pathway (pan-cellular action): signals directly trigger PTMs of metabolic enzymes, hydrolases, and transporters across subcellular compartments (chloroplast, mitochondrion, vacuole, apoplast). This modulates transmembrane transport of sugars, water, and organic acids, and maintains the dynamic balance of metabolites (e.g. chloroplast pigments, mitochondrial VOCs, vacuolar anthocyanins). (3) Feedback regulation loop: metabolites (e.g. sugars) can feedback-regulate the endogenous signal pathway, forming a dynamic regulatory loop of “signal input → regulatory response → product feedback,” ensuring precise control over fruit development and quality formation
Paper: Protein post-translational modifications: key switches coordinating fruit ripening regulatory networks. Xiaojing Li, et al. Hortic Res. 2026 Mar;13(3). PMC13034037, F6
Pathway figure: Proposed research roadmap of the PTM-mediated regulatory framework in fruit development and ripening
